An enzyme

[Reaction]
4-aminoimidazole + H2O = imidazol-4-one + NH3

[Reactions in KEGG]
5-Aminoimidazole + H2O <=> Imidazolone + Ammonia (R04731)

[Substrates]
4-aminoimidazole; H2O

[Products]
imidazol-4-one; NH3

[Pathways]
Purine metabolism (map00230)
Metabolic pathways (map01100)

The enzyme described above: aminoimidazolase
EC 3.5.4.8
Class: Hydrolases > Acting on carbon-nitrogen bonds, other than peptide bonds > In cyclic amidines
Systematic name: 4-aminoimidazole aminohydrolase
Also called: 4-aminoimidazole hydrolase; 4-aminoimidazole deaminase

[Comment]
Requires Fe2+. This enzyme forms part of the xanthine-degradation pathway in some bacteria. The product of the reaction, imidazol-4-one, can be converted non-enzymically into formiminoglycine. An enzyme has been identified in Clostridium cylindrosporum that can perform this hydrolysis reaction [2,3].

[History]
EC 3.5.4.8 created 1961

[References]
PRICER WE Jr and RABINOWITZ JC. Purine fermentation by Clostridium cylindrosporum.  V.  Formiminoglycine. J Biol Chem 222:537-54 (1956) PMID:13367024
Freter K et al. Labile Stoffwechselprodukte. V. Zur Biogenese des Formiminoglycins aus 4(5H)-imidazolon. Ann Chem 607:174-187 (1957)
Vogels GD and Van der Drift C. Degradation of purines and pyrimidines by microorganisms. Bacteriol Rev 40:403-68 (1976) PMID:786256
DeMoll E and Auffenberg T. Purine metabolism in Methanococcus vannielii. J Bacteriol 175:5754-61 (1993) PMID:8376322
